Reaction: sn-glycerol 3-phosphocholine (MNXM1369256) + H2O (WATER) = H(+) (MNXM1) + phosphocholine (MNXM229) + glycerol (MNXM89612)
Mass and charge balanced.
Compounds:
- sn-glycerol 3-phosphocholine (MNXM1369256; chebi:16870), C8H20NO6P, charge 0, SMILES C[N+](C)(C)CCOP(=O)([O-])OC[C@H](O)CO
- H2O (WATER; mnx:WATER), H2O, charge 0, SMILES [H]O[H]
- H(+) (MNXM1; mnx:PROTON), H, charge 1, SMILES [H+]
- phosphocholine (MNXM229; chebi:295975), C5H13NO4P, charge -1, SMILES C[N+](C)(C)CCOP(=O)([O-])[O-]
- glycerol (MNXM89612; chebi:17754), C3H8O3, charge 0, SMILES OCC(O)CO

The same reaction in each source database:
- BiGG: Glycerol + H+ + Choline phosphate C5H13NO4P = Sn-Glycero-3-phosphocholine + H2O H2O
- KEGG: sn-Glycero-3-phosphocholine + H2O <=> Glycerol + Choline phosphate
- MetaCyc: sn-glycero-3-phosphocholine + H2O => H+ + phosphocholine + glycerol
- Rhea: sn-glycerol 3-phosphocholine + H2O = phosphocholine + glycerol + H(+)
- SABIO-RK: H2O + sn-Glycero-3-phosphocholine = Glycerol + Choline phosphate
- ModelSEED: H2O + Glycerophosphocholine = H+ + Glycerol + Phosphocholine
- VMH: Water + sn-Glycero-3-phosphocholine => h + choline phosphate(1-) + Glycerol

Names: Sn-Glycero-3-Phosphocholine Cholinephosphohydrolase; sn-glycero-3-phosphocholine cholinephosphohydrolase; sn-Glycero-3-phosphocholine cholinephosphohydrolase; L-3-glycerylphosphinicocholine cholinephosphohydrolase; R02591; glycerophosphocholine cholinephosphodiesterase; rxn725_v; glycerophosphocholine phosphodiesterase
EC numbers: 3.1.4.2 (glycerophosphocholine phosphodiesterase); 3.1.4.38 (glycerophosphocholine cholinephosphodiesterase)
Source identifiers: BiGG HMR_9805, KEGG R02591, MetaCyc 3.1.4.38-RXN, Rhea 19545, SABIO-RK 2497, ModelSEED rxn01886, ModelSEED rxn32079, VMH HMR_9805
MetaNetX MNXR107601
